Organism: Bacillus subtilis 168
Source: DBTBS 4.1

Genes
Genes Synonyms Direction Genome position Function COG ID
gutB
+ 667466..668527 COG1063ER
gutP ydjD + 668601..669992 COG2211G

Operon evidence: Northern blotting (2.5 kb transcript)
Reference: Watanabe S, et al. (2003)

Promoters

Binding factor Regulation Location Absolute position Binding seq.(cis-element) Experimental evidence
GutR Positive -78:-50 667324..667352 ATAAAAGTACAGTGCCGCTGTCCTTTTAT Ye R, et al. (1994): DB
Ye R, et al. (1994): DP RG
Poon KK, et al. (2001): GS RG
SigA Promoter -46:+18 667356..667419 GCAGGAAAGGCTGTTGAACGTGTTAAAAAGCAGATAAAATGGGGGCAGTAACAGAGAAAACAAA Ye R, et al. (1994): PE SDM

Terminator

No Data

Regulated operon: gutBP
